Class: enzyme

Ligands:
- perenostobart (antibody, inhibition; human)
- ARL 67156 (inhibitor, inhibition; pKi 4.6; rat; PMID 18630897)
- PSB-0963 (inhibitor, inhibition; pKi 5.6; human; PMID 20146483)

Target: ectonucleoside triphosphate diphosphohydrolase 1
Family: Hydrolases & Lipases
Genes: human ENTPD1; mouse Entpd1; rat Entpd1